# Timolol
KEGG compound C07141

## Properties
- Formula: C13H24N4O3S
- Exact mass: 316.1569
- Mol weight: 316.42

## Comment
- Same as: D08600

## Cross-references
- CAS: 26839-75-8
- PubChem: 9350
- ChEBI: 9599
- PDB-CCD: TIM[PDBj]
- NIKKAJI: J10.426D
